Organism: Homo sapiens

Regulation collected from pathway and interaction resources:
- PRKACA (cAMP-dependent protein kinase catalytic subunit alpha) activates [this gene product] [PhosphoSite, SIGNOR; PMID 27149373]
- Phosphorylation at Ser39 by PRKACA [PhosphoSite, SIGNOR; PMID 27149373]
- Phosphorylation at Ser40 by PRKACA [PhosphoSite, SIGNOR; PMID 27149373]

Intercellular roles and location: intracellular

Target: CHKB
Identifier: Q9Y259
Protein name: Choline/ethanolamine kinase